Reaction: Na(+) (MNXM27) [side 1] + L-homoserine (MNXM353) [side 1] + L-tryptophan (MNXM741553) [side 2] = Na(+) (MNXM27) [side 2] + L-homoserine (MNXM353) [side 2] + L-tryptophan (MNXM741553) [side 1]
Mass and charge balanced. Transport between compartments.

The same reaction in each source database:
- BiGG: L-Homoserine [cytosol] + Sodium [cytosol] + L-Tryptophan [extracellular] = L-Tryptophan [cytosol] + L-Homoserine [extracellular] + Sodium [extracellular]
- VMH: Sodium [extracellular] + L-homoserine [extracellular] + L-tryptophan [cytosol] => Sodium [cytosol] + L-homoserine [cytosol] + L-tryptophan [extracellular]

Names: Y+LAT2 Utilized transport

Source identifiers: BiGG r1887, VMH r1887
MetaNetX MNXR105799
